Regulator: EGR1
Type: protein
Organism: Homo sapiens
Identifier: P18146
Protein name: Early growth response protein 1

Targets:
- EGR1 up-regulates Monocyte_differentiation (phenotype) (indirect). PMID 1864967
- EGR1 up-regulates the activity of PITX1 by binding. PMID 19106114
- EGR1 up-regulates the activity of SF1 by binding. PMID 19106114
- EGR1 increases the expression of ABCB1 by transcriptional regulation (indirect). PMID 7565762
- EGR1 increases the expression of BCAR1 by transcriptional regulation (indirect). PMID 22431919
- EGR1 increases the expression of CHGA by transcriptional regulation. PMID 12456801
- EGR1 increases the expression of COL10A1 by transcriptional regulation (indirect). PMID 21931594
- EGR1 increases the expression of COL11A1 by transcriptional regulation (indirect). PMID 21931594
- EGR1 increases the expression of COL4A1 by transcriptional regulation (indirect). PMID 21931594
- EGR1 increases the expression of COL4A2 by transcriptional regulation (indirect). PMID 21931594
- EGR1 increases the expression of COL7A1 by transcriptional regulation (indirect). PMID 21931594
- EGR1 increases the expression of CYP2B6 by transcriptional regulation (indirect). PMID 18303024
- EGR1 increases the expression of FAP by transcriptional regulation (indirect). PMID 20515787
- EGR1 increases the expression of GDF15 by transcriptional regulation (indirect). PMID 17715378
- EGR1 increases the expression of HPSE by transcriptional regulation. PMID 16007175
- EGR1 increases the expression of HYAL1 by transcriptional regulation (indirect). PMID 18718911
- EGR1 increases the expression of LHB by transcriptional regulation (indirect). PMID 19106114
- EGR1 increases the expression of NAB2 by transcriptional regulation (indirect). PMID 20506119
- EGR1 increases the expression of PCSK2 by transcriptional regulation (indirect). PMID 9359835
- EGR1 increases the expression of PDGFC by transcriptional regulation (indirect). PMID 15247255
- EGR1 increases the expression of PTGES by transcriptional regulation (indirect). PMID 21983014
- EGR1 increases the expression of SLC4A2 by transcriptional regulation (indirect). PMID 22228178
- EGR1 increases the expression of SLC9A3 by transcriptional regulation (indirect). PMID 16464174
- EGR1 increases the expression of SOD1 by transcriptional regulation (indirect). PMID 9867871
- EGR1 increases the expression of TBXA2R by transcriptional regulation (indirect). PMID 19747485
- EGR1 represses the expression of FAS by transcriptional regulation (indirect). PMID 9300687
- EGR1 represses the expression of FCER2 by transcriptional regulation (indirect). PMID 9300687
- EGR1 represses the expression of HSD11B2 by transcriptional regulation (indirect). PMID 15659537
- EGR1 represses the expression of PPARG by transcriptional regulation. PMID 29212876